C1d-C5a:C5a-*:C1b+C6a+O1a-C1b+C6a+O5a
KEGG reaction class RC01192 (atom-type changes at the reaction centre, the different atoms and the matched atoms)

[Substrate-product pairs]
* 2-Oxobutanoate / (S)-2-Aceto-2-hydroxybutanoate

[Reactions]
* 2-Oxobutanoate + 2-(alpha-Hydroxyethyl)thiamine diphosphate <=> (S)-2-Aceto-2-hydroxybutanoate + Thiamin diphosphate (R04673)
* Pyruvate + 2-Oxobutanoate <=> (S)-2-Aceto-2-hydroxybutanoate + CO2 (R08648)

[Pathways]
* Valine, leucine and isoleucine biosynthesis (rn00290)
* Metabolic pathways (rn01100)
* Biosynthesis of secondary metabolites (rn01110)
* 2-Oxocarboxylic acid metabolism (rn01210)
* Biosynthesis of amino acids (rn01230)

[Orthologs]
* acetolactate synthase I/II/III large subunit [EC:2.2.1.6] (K01652)
* acetolactate synthase I/III small subunit [EC:2.2.1.6] (K01653)
* acetolactate synthase II small subunit [EC:2.2.1.6] (K11258)
